MSC: pathway-derived functional interactions
Reactome functional interaction network. Organism: Homo sapiens.

MSC is acted on by [expression control] BATF, EP300, MAX, NFKB1, POU5F1, REST, TAF1, TCF12, YY1.